# Outer capsid protein VP4 (UniProt B3SRX5, HMDBP14283); also called Hemagglutinin

Organism: Rotavirus A Hu/WI61/1983/G9P1A[8]
Specific function: Spike-forming protein that mediates virion attachment to the host epithelial cell receptors and plays a major role in cell penetration, determination of host range restriction and virulence. Rotavirus attachment and entry into the host cell probably involves multiple sequential contacts between the outer capsid proteins VP4 and VP7, and the cell receptors. It is subsequently lost, together with VP7, following virus entry into the host cell. Following entry into the host cell, low intracellular or intravesicular Ca(2+) concentration probably causes the calcium-stabilized VP7 trimers to dissociate from the virion. This step is probably necessary for the membrane-disrupting entry step and the release of VP4, which is locked onto the virion by VP7. During the virus exit from the host cell, VP4 seems to be required to target the newly formed virions to the host cell lipid rafts.Forms the spike 'foot' and 'body' and acts as a membrane permeabilization protein that mediates release of viral particles from endosomal compartments into the cytoplasm. During entry, the part of VP5* that protrudes from the virus folds back on itself and reorganizes from a local dimer to a trimer. This reorganization may be linked to membrane penetration by exposing VP5* hydrophobic region. In integrin-dependent strains, VP5* targets the integrin heterodimer ITGA2/ITGB1 for cell attachment.Forms the head of the spikes and mediates the recognition of specific host cell surface glycans. It is the viral hemagglutinin and an important target of neutralizing antibodies. In sialic acid-dependent strains, VP8* binds to host cell sialic acid, most probably a ganglioside, providing the initial contact. In some other strains, VP8* mediates the attachment to histo-blood group antigens (HBGAs) for viral entry.
Domains: Rota_VP4_MID (PF17477), VP4_helical (PF17478)

## Gene Ontology
Biological process: viral entry via permeabilization of inner membrane; permeabilization of host organelle membrane involved in viral entry into host cell; virion attachment to host cell
Cellular component: host cytoskeleton; host cell rough endoplasmic reticulum; host cell endoplasmic reticulum-Golgi intermediate compartment; viral outer capsid; host cell plasma membrane; membrane

## References
PMID 18786998, PMID 16575520